# Leukotriene C4 synthase (gene LTC4S, UniProt Q16873, HMDBP00807, locus 5q35); also called LTC4 synthase, Leukotriene-C(4) synthase

Organism: Homo sapiens
Type: enzyme
EC: 4.4.1.20, 2.5.1.-
Location: Endoplasmic reticulum membrane; Multi-pass membrane protein; Multi-pass membrane protein; Nucleus outer membrane
General function: Involved in enzyme activator activity
Specific function: Catalyzes the conjugation of leukotriene A4 with reduced glutathione to form leukotriene C4.
Domains: MAPEG (PF01124)

## Reactions
Leukotriene C(4) = leukotriene A(4) + Glutathione (experimental data)
Leukotriene A4 + Glutathione = Leukotriene C4 (experimental data; R03059)

## Associated metabolites
Leukotriene C4; Leukotriene A4; Glutathione (PMID 17632546, 17632548)

## Pathways
Acetaminophen  Action Pathway (SMP00710); Acetylsalicylic Acid Action Pathway (SMP00083); Antipyrine Action Pathway (SMP00692); Antrafenine Action Pathway (SMP00693); Arachidonic Acid Metabolism (SMP00075); Arachidonic acid metabolism (map00590); Bromfenac Action Pathway (SMP00102); Carprofen Action Pathway (SMP00694); Celecoxib Action Pathway (SMP00096); Diclofenac Action Pathway (SMP00093); Diflunisal Action Pathway (SMP00289); Etodolac Action Pathway (SMP00084); Etoricoxib Action Pathway (SMP00695); Fenoprofen Action Pathway (SMP00696); Flurbiprofen Action Pathway (SMP00697); Ibuprofen Action Pathway (SMP00086); Indomethacin Action Pathway (SMP00104); Ketoprofen Action Pathway (SMP00085); Ketorolac Action Pathway (SMP00098); Leukotriene C4 Synthesis Deficiency (SMP00353); Lornoxicam Action Pathway (SMP00700); Lumiracoxib Action Pathway (SMP00699); Magnesium salicylate Action Pathway (SMP00698); Mefenamic Acid Action Pathway (SMP00109); Meloxicam Action Pathway (SMP00106); Nabumetone Action Pathway (SMP00114); Naproxen Action Pathway (SMP00120); Nepafenac Action Pathway (SMP00702); Oxaprozin Action Pathway (SMP00113); Phenylbutazone Action Pathway (SMP00701); Piroxicam Action Pathway (SMP00077); Rofecoxib Action Pathway (SMP00087); Salicylate-sodium Action Pathway (SMP00708); Salicylic Acid Action Pathway (SMP00709); Salsalate Action Pathway (SMP00707); Sulindac Action Pathway (SMP00094); Suprofen Action Pathway (SMP00101); Tenoxicam Action Pathway (SMP00706); Tiaprofenic Acid Action Pathway (SMP00705); Tolmetin Action Pathway (SMP00704); Trisalicylate-choline Action Pathway (SMP00703); Valdecoxib Action Pathway (SMP00116)

## Gene Ontology
Biological process: cellular response to lipopolysaccharide; response to axon injury; positive regulation of catalytic activity; response to drug; leukotriene metabolic process; cellular response to vitamin A; leukotriene biosynthetic process; glutathione biosynthetic process; response to inorganic substance
Cellular component: nuclear envelope; nuclear outer membrane; endoplasmic reticulum; integral to membrane; endoplasmic reticulum membrane
Component: membrane part; intrinsic to membrane; integral to membrane; cell part
Function: enzyme regulator activity; enzyme activator activity
Molecular function: glutathione peroxidase activity; leukotriene-C4 synthase activity; glutathione binding; glutathione transferase activity; enzyme activator activity; lipid binding
Process: oxoacid metabolic process; carboxylic acid metabolic process; monocarboxylic acid metabolic process; fatty acid metabolic process; organic acid metabolic process; metabolic process; cellular metabolic process; unsaturated fatty acid metabolic process; icosanoid metabolic process; leukotriene metabolic process

## References
PMID 15489334, PMID 8052639, PMID 7937884, PMID 8626689, PMID 8898379, PMID 8446623, PMID 7599836, PMID 7766706, PMID 9820300, PMID 10896305, PMID 12023288, PMID 19233132, PMID 17632548, PMID 17632546